Accumulation, Fatty acid leads to Increased, Triglyceride formation
Key event relationship 514, AOP-Wiki
Upstream event: Accumulation, Fatty acid
Downstream event: Increased, Triglyceride formation

Part of:
- NR1I3 (CAR) suppression leading to hepatic steatosis (AOP 58)